A lipid-related gene of Homo sapiens (LIPID MAPS Proteome Database).

EC Number: 1.14.99.1
Summary: This is one of two genes encoding similar enzymes that catalyze the conversion of arachinodate to prostaglandin. The encoded protein regulates angiogenesis in endothelial cells, and is inhibited by nonsteroidal anti-inflammatory drugs such as aspirin. Based on its ability to function as both a cyclooxygenase and as a peroxidase, the encoded protein has been identified as a moonlighting protein. The protein may promote cell proliferation during tumor progression. Alternative splicing results in multiple transcript variants. [provided by RefSeq, Jan 2014]
Catalytic Activity: Arachidonate + AH(2) + 2 O(2) = prostaglandin H(2) + A + H(2)O.
Cofactor: Name=heme b; Xref=ChEBI
Function: Converts arachidonate to prostaglandin H2 (PGH2), a committed step in prostanoid synthesis. Involved in the constitutive production of prostanoids in particular in the stomach and platelets. In gastric epithelial cells, it is a key step in the generation of prostaglandins, such as prostaglandin E2 (PGE2), which plays an important role in cytoprotection. In platelets, it is involved in the generation of thromboxane A2 (TXA2), which promotes platelet activation and aggregation, vasoconstriction and proliferation of vascular smooth muscle cells.
Pathway: Lipid metabolism; prostaglandin biosynthesis.
Similarity: Belongs to the prostaglandin G/H synthase family.
Similarity: Contains 1 EGF-like domain. {ECO
Subcellular Location: Microsome membrane; Peripheral membrane protein. Endoplasmic reticulum membrane; Peripheral membrane protein.
Subunit: Homodimer.
KEGG pathways: Platelet activation; Serotonergic synapse
Reactome pathways: Synthesis of Prostaglandins (PG) and Thromboxanes (TX)
GO function: dioxygenase activity (IEA); heme binding (IEA); metal ion binding (IEA); peroxidase activity (TAS); prostaglandin-endoperoxide synthase activity (IDA)
GO process: arachidonic acid metabolic process (TAS); cyclooxygenase pathway (IDA); inflammatory response (IEA); lipid metabolic process (NAS); prostaglandin biosynthetic process (ISS); regulation of blood pressure (ISS); regulation of cell proliferation (IEA); response to oxidative stress (IEA); small molecule metabolic process (TAS); xenobiotic metabolic process (TAS)
GO component: cytoplasm (ISS); endoplasmic reticulum membrane (TAS); intracellular membrane-bounded organelle (ISS); nucleus (ISS); photoreceptor outer segment (IEA)
Domains: Epidermal growth factor-like domain; Haem peroxidase, animal; Haem_peroxidase; Prostaglandin G/H synthase 1

Name of this entry: PTGS1, prostaglandin-endoperoxide synthase 1 (prostaglandin G/H synthase and cyclooxygenase) (Homo sapiens).